A0A140T8W1
Organism: Mus musculus

Receptors in cell-cell communication lists:
A2APM2: listed by OmniPath ligrecextra
Sdc1 (Syndecan-1): listed by OmniPath ligrecextra
Sdc4 (Syndecan-4): listed by OmniPath ligrecextra